Regulon: ModE regulon
Organism: Pelodictyon luteolum DSM 273
Source: RegPrecise 3
Regulator type: Transcription factor
Regulation mode: repressor (activator)
Size: 11 genes in 2 operons
Method: comparative genomics reconstruction; positions are relative to the first gene's start codon
Biological process: Molybdopterin biosynthesis
Effector: Molybdate
Regulator family: ModE
Regulator locus tag: Plut_1543
Regulog: ModE - Chlorobiales

Regulated operons:
Operon modD-modA-modB-modC-modX-modC
  Site: TATCGGTATGCAAGCGATTACATAACGCTT at -51 (score 6.3)
  modD (Plut_1707): Molybdenum transport system protein ModD
  modA (Plut_1708): Molybdenum ABC transporter, periplasmic molybdenum-binding protein ModA (TC 3.A.1.8.1)
  modB (Plut_1709): Molybdenum transport system permease protein ModB (TC 3.A.1.8.1)
  modC (Plut_1710): Molybdenum transport ATP-binding protein ModC (TC 3.A.1.8.1)
  modX (Plut_1711): Predicted molybdate-binding protein
  modC (Plut_1712): Molybdenum transport ATP-binding protein ModC (TC 3.A.1.8.1)
Operon omp_mod-modA-modB-modE-moaA
  Site: TTTCGTTATATTCACACTTATATAACGAAT at -156 (score 6.1)
  omp_mod (Plut_1540): Predicted molybdenum transport TonB-dependent receptor
  modA (Plut_1541): Molybdenum ABC transporter, periplasmic molybdenum-binding protein ModA (TC 3.A.1.8.1)
  modB (Plut_1542): Molybdenum transport system permease protein ModB (TC 3.A.1.8.1)
  modE (Plut_1543): Molybdate-responsive transcriptional regulator ModE
  moaA (Plut_1544): Molybdenum cofactor biosynthesis protein MoaA
